Pathway figure: Steroidogenic biosynthesis pathway and relevant enzymes that may be deficient in congenital adrenal hyperplasia (CAH)
Paper: Pediatric endocrine disorders: a review of intra-abdominal findings and appropriate imaging. Alankrit Shatadal, et al. Pediatr Radiol. 2026 May 02;NA(NA). PMC13271840, F3

Caption: Steroidogenic biosynthesis pathway and relevant enzymes that may be deficient in congenital adrenal hyperplasia (CAH). The adrenocorticotropin hormone (ACTH) is synthesized by corticotroph cells of the anterior pituitary gland and binds to receptors on the surface of adrenal zona fasciculata cells producing cortisol. This stimulates the conversion of cholesterol into various steroid hormones in the adrenal gland. The steroidogenic pathway can be affected at different key steps depending on the type of enzyme deficiency: 21-hydroxylase (21-OH) deficiency is the most common cause of CAH, and 11beta-hydroxylase (11β-OH) and 3β-hydroxysteroid dehydrogenase (3β-HSD) are more rare enzyme deficiencies resulting in CAH. DHEA, dehydroepiandrosterone. Adapted from Fraga et al. [9]
